MNXR156976: Exchange of 1-NoNADecanoylglycerophosphocholine, Sn1-Lpc (19:0)

Reaction: 1-nonadecanoyl-sn-glycero-3-phosphocholine [side 1] = 1-nonadecanoyl-sn-glycero-3-phosphocholine [side 2]
Mass and charge balanced. Transport between compartments.
Compounds:
- 1-nonadecanoyl-sn-glycero-3-phosphocholine (MNXM69885; chebi:131989), C27H56NO7P, charge 0, SMILES CCCCCCCCCCCCCCCCCCC(=O)OC[C@@H](O)COP(=O)([O-])OCC[N+](C)(C)C

The same reaction in each source database:
- BiGG EX_pcholn19_hs_e (Exchange of 1-NoNADecanoylglycerophosphocholine, Sn1-Lpc (19:0)): 1-Nonadecanoylglycerophosphocholine, Sn1-Lpc (19:0) [model boundary] = 1-Nonadecanoylglycerophosphocholine, Sn1-Lpc (19:0) [extracellular]
- BiGG PCHOLN19_HSt1e (Transport of 1-NoNADecanoylglycerophosphocholine, Sn1-Lpc (19:0), Vescicular): 1-Nonadecanoylglycerophosphocholine, Sn1-Lpc (19:0) [cytosol] = 1-Nonadecanoylglycerophosphocholine, Sn1-Lpc (19:0) [extracellular]
